Candidate Homo sapiens genes, from OCR of the figure and alias matching: MYD88, TRAF6, TRAF3, TBK1, IRF3
Candidate Mus musculus genes, from OCR of the figure and alias matching: Myd88, Traf6, Traf3, Tbk1, Irf3

Caption: Toll-Like Receptor (TLR) Signaling and Inhibition. The TLR signaling pathway begins after a pathogen-associated molecular pattern (PAMP) binds to the TLR. There are two main signaling pathways activated by TLRs. TLR activation through MyD88 results in the formation of a myddosome, which includes MyD88, IRAK1, IRAK2, and IRAK4. The myddosome then activates TRAF6, which activates TAK1. TAK1 phosphorylates the IKK complex, which in turn phosphorylates IκB. IκB phosphorylation triggers its proteasomal degradation and the subsequent release of the transcription factor NF-κB. The second pathway involves TRIF associating with the TLR. TRIF activates TRAF3, which activates TBK1 and IKKi. These phosphorylate IRF3. As in the STING pathway, IRF3 dimerizes and translocates to the nucleus to induce an interferon response. The HCMV protein US7 inhibits signaling by targeting TLR3 and TLR4 for proteasomal degradation, while the HCMV protein US8 inhibits signaling by destabilizing TLR3 and TLR4. Of note, HHV-6A and HHV-6B have been shown to downregulate TLR9 protein levels.
Paper: Evasion of the Host Immune Response by Betaherpesviruses. Daniel G. Sausen, et al. Int J Mol Sci. 2021 Jul;22(14):7503. PMC8306455, F3
Pathway figure: Evasion of the Host Immune Response by Betaherpesviruses
